Text mining of the figure suggests these Homo sapiens genes: RAC1, PAK1, HGF, GRB2, SP1

Caption: Schematic diagram of the MET signaling pathway related to proliferation, migration, and invasion. The initiation of MET signaling activates several signals including Gab1, Grb2, Ras, SOS and Shp2 and the subsequent phosphorylation of downstream molecules such as STAT3 and Ras/MAPK/ERK. The interaction between MET and HGF plays a crucial role in proliferation, survival, migration, invasion, treatment resistance, and GBM recurrence.
Paper: Targeting Tumor-Associated Antigen: A Promising CAR-T Therapeutic Strategy for Glioblastoma Treatment. Guidong Zhu, et al. Front Pharmacol. 2021;12:661606. PMC8264285, F3
Pathway figure: Targeting Tumor-Associated Antigen: A Promising CAR-T Therapeutic Strategy for Glioblastoma Treatment
